Organism: Homo sapiens
Source: UniProt family, family

Members (6):
- CNTN1, CNTN2, CNTN3, CNTN4, CNTN5, CNTN6

Category: Immunoglobulin superfamily, Contactin